Metabolic pathway associated with Akkermansis and uncultured Eubacterium WCHB1-41_ge on host metabolism
Seasonal dynamics of diet–gut microbiota interaction in adaptation of yaks to life at high altitude. Na Guo, et al. NPJ Biofilms Microbiomes. 2021;7:38. PMC8058075, F8

The compositions of Akkermansis and uncultured Eubacterium WCHB1-41_ge are the key factors that influence arginine biosynthesis and fatty acid biosynthesis and were significantly higher during the cold season. These microbiota may contribute to energy production during cold season, which is the period of insufficient dietary and protein intake. All enzymes and EC (Enzyme Nomenclature) numbers were obtained from Kyoto Encyclopedia of Genes and Genomes (KEGG) database.
